WD repeat G protein beta
Organism: Homo sapiens
Source: UniProt family, family

Members (6):
1. GNB1, GNB2, GNB3, GNB4, GNB5, RACK1